RHEA:17053: transaldolase (part 1 of 2)

Enzyme classification: EC 2.2.1.2, transaldolase
Equation: D-sedoheptulose 7-phosphate + D-glyceraldehyde 3-phosphate = D-erythrose 4-phosphate + beta-D-fructose 6-phosphate
Left side:
- D-sedoheptulose 7-phosphate [sedoheptulose 7-phosphate(2−)]: CHEBI:57483; formula C7H13O10P, charge -2; SMILES O=C(CO)[C@@H](O)[C@H](O)[C@H](O)[C@H](O)COP(=O)([O-])[O-]
- D-glyceraldehyde 3-phosphate [D-glyceraldehyde 3-phosphate(2−)]: CHEBI:59776; formula C3H5O6P, charge -2; SMILES O=C[C@H](O)COP(=O)([O-])[O-]
Right side:
- D-erythrose 4-phosphate [D-erythrose 4-phosphate(2−)]: CHEBI:16897; formula C4H7O7P, charge -2; SMILES O=C[C@H](O)[C@H](O)COP(=O)([O-])[O-]
- beta-D-fructose 6-phosphate [β-D-fructofuranose 6-phosphate(2−)]: CHEBI:57634; formula C6H11O9P, charge -2; SMILES O=P([O-])([O-])OC[C@H]1O[C@](O)(CO)[C@@H](O)[C@@H]1O
Reaction SMILES (left to right): O=C(CO)[C@@H](O)[C@H](O)[C@H](O)[C@H](O)COP(=O)([O-])[O-].[H]C(=O)[C@H](O)COP(=O)([O-])[O-]>>[H]C(=O)[C@H](O)[C@H](O)COP(=O)([O-])[O-].O=P([O-])([O-])OC[C@H]1O[C@](O)(CO)[C@@H](O)[C@@H]1O
Status: approved, chemically balanced.
Gene Ontology function: GO:0004801 transaldolase activity
Cross-references: Reactome R-HSA-71334.5; Reactome R-HSA-163764.5; KEGG R01827; EcoCyc TRANSALDOL-RXN; MetaCyc TRANSALDOL-RXN

Enzymes curated in Swiss-Prot (472 proteins, 450 organisms):
- Bacillus subtilis (strain 168): tal, Transaldolase (P19669; experimental; PMID:11120740)
- Escherichia coli (strain K12): talA, Transaldolase A (P0A867; by sequence model); talB, Transaldolase B (P0A870; experimental; PMID:18687684, PMID:7592346)
- Fusarium oxysporum f. sp. lycopersici (strain 4287 / CBS 123668 / FGSC 9935 / NRRL 34936) (Fusarium vascular wilt of tomato): FOXG_03074, Transaldolase (J9MJK9; experimental)
- Homo sapiens (Human): TALDO1, Transaldolase (P37837; physiological direction left-to-right and right-to-left; experimental; PMID:18687684, PMID:8955144)
- Mus musculus (Mouse): Taldo1, Transaldolase (Q93092; physiological direction left-to-right and right-to-left; experimental; PMID:17003133, PMID:27703206)
- Saccharomyces cerevisiae (strain ATCC 204508 / S288c) (Baker's yeast): TAL1, Transaldolase (P15019; experimental; PMID:2185015, PMID:8109173); NQM1, Transaldolase NQM1 (P53228; experimental; PMID:18831051)
- Thermotoga maritima (strain ATCC 43589 / DSM 3109 / JCM 10099 / NBRC 100826 / MSB8): tal, Transaldolase (Q9WYD1; experimental; PMID:11120740)
- Acidobacterium capsulatum (strain ATCC 51196 / DSM 11244 / BCRC 80197 / JCM 7670 / NBRC 15755 / NCIMB 13165 / 161): tal, Transaldolase (C1F2H6; by sequence model)
- Acidothermus cellulolyticus (strain ATCC 43068 / DSM 8971 / 11B): tal, Transaldolase (A0LTY8; by sequence model)
- Acidovorax ebreus (strain TPSY) (Diaphorobacter sp. (strain TPSY)): tal, Transaldolase (B9MDC2; by sequence model)
- Acidovorax sp. (strain JS42): tal, Transaldolase (A1W3W5; by sequence model)
- Actinobacillus pleuropneumoniae serotype 3 (strain JL03): tal, Transaldolase (B0BRM0; by sequence model)
- Actinobacillus pleuropneumoniae serotype 5b (strain L20): tal, Transaldolase (A3MYD4; by sequence model)
- Actinobacillus pleuropneumoniae serotype 7 (strain AP76): tal, Transaldolase (B3GZQ2; by sequence model)
- Actinobacillus succinogenes (strain ATCC 55618 / DSM 22257 / CCUG 43843 / 130Z): tal, Transaldolase (A6VLW0; by sequence model)
- Aeromonas salmonicida (strain A449): tal, Transaldolase (A4SK74; by sequence model)
- Agathobacter rectalis (strain ATCC 33656 / DSM 3377 / JCM 17463 / KCTC 5835 / VPI 0990) (Eubacterium rectale): tal, Transaldolase (C4ZF71; by sequence model)
- Agrobacterium fabrum (strain C58 / ATCC 33970) (Agrobacterium tumefaciens (strain C58)): tal, Transaldolase (Q8U7I5; by sequence model)
- Albidiferax ferrireducens (strain ATCC BAA-621 / DSM 15236 / T118) (Rhodoferax ferrireducens): tal, Transaldolase (Q21ZD6; by sequence model)
- Aliivibrio fischeri (strain ATCC 700601 / ES114) (Vibrio fischeri): tal, Transaldolase (Q5DZP1; by sequence model)
- Aliivibrio fischeri (strain MJ11) (Vibrio fischeri): tal, Transaldolase (B5EUF3; by sequence model)
- Aliivibrio salmonicida (strain LFI1238) (Vibrio salmonicida (strain LFI1238)): tal, Transaldolase (B6ERE2; by sequence model)
- Alkaliphilus metalliredigens (strain QYMF): tal, Transaldolase (A6TK31; by sequence model)
- Alkaliphilus oremlandii (strain OhILAs) (Clostridium oremlandii (strain OhILAs)): tal, Transaldolase (A8MJZ5; by sequence model)
- Alteromonas mediterranea (strain DSM 17117 / CIP 110805 / LMG 28347 / Deep ecotype): tal, Transaldolase (B4RX40; by sequence model)
- Anaeromyxobacter dehalogenans (strain 2CP-C): tal, Transaldolase (Q2IGW6; by sequence model)
- Anaeromyxobacter dehalogenans (strain ATCC BAA-258 / DSM 21875 / 2CP-1): tal, Transaldolase (B8JAM9; by sequence model)
- Anaeromyxobacter sp. (strain Fw109-5): tal, Transaldolase (A7H783; by sequence model)
- Anaeromyxobacter sp. (strain K): tal, Transaldolase (B4UHE7; by sequence model)
- Aquifex aeolicus (strain VF5): tal, Transaldolase (O66520; by sequence model)
- Arthrobacter sp. (strain FB24): tal, Transaldolase (A0JWQ6; by sequence model)
- Bacillus anthracis: tal2, Transaldolase 2 (Q81MY9; by sequence model); tal1, Transaldolase 1 (Q81V33; by sequence model)
- Bacillus cereus (strain ATCC 10987 / NRS 248): tal, Transaldolase (Q73DH4; by sequence model)
- Bacillus cereus (strain ATCC 14579 / DSM 31 / CCUG 7414 / JCM 2152 / NBRC 15305 / NCIMB 9373 / NCTC 2599 / NRRL B-3711): tal2, Transaldolase 2 (Q81B21; by sequence model); tal1, Transaldolase 1 (Q81HW6; by sequence model)
- Bacillus cereus (strain ZK / E33L): tal, Transaldolase (Q63FX6; by sequence model)
- Bacillus cytotoxicus (strain DSM 22905 / CIP 110041 / 391-98 / NVH 391-98): tal, Transaldolase (A7GLA6; by sequence model)
- Bacillus pumilus (strain SAFR-032): tal, Transaldolase (A8FIE1; by sequence model)
- Bacillus thuringiensis subsp. konkukian (strain 97-27): tal, Transaldolase (Q6HNE4; by sequence model)
- Bacillus velezensis (strain DSM 23117 / BGSC 10A6 / LMG 26770 / FZB42) (Bacillus amyloliquefaciens subsp. plantarum): tal, Transaldolase (A7Z9T0; by sequence model)
- Bacteroides fragilis (strain ATCC 25285 / DSM 2151 / CCUG 4856 / JCM 11019 / LMG 10263 / NCTC 9343 / Onslow / VPI 2553 / EN-2): tal, Transaldolase (Q5LAU6; by sequence model)
- Bacteroides fragilis (strain YCH46): tal, Transaldolase (Q64R94; by sequence model)
- Bacteroides thetaiotaomicron (strain ATCC 29148 / DSM 2079 / JCM 5827 / CCUG 10774 / NCTC 10582 / VPI-5482 / E50): tal, Transaldolase (Q8A767; by sequence model)
- Bartonella bacilliformis (strain ATCC 35685 / KC583 / Herrer 020/F12,63): tal, Transaldolase (A1UR41; by sequence model)
- Bartonella henselae (strain ATCC 49882 / DSM 28221 / CCUG 30454 / Houston 1) (Rochalimaea henselae): tal, Transaldolase (Q6G1W4; by sequence model)
- Bartonella quintana (strain Toulouse) (Rochalimaea quintana): tal, Transaldolase (Q6FYL8; by sequence model)
- Bartonella tribocorum (strain DSM 28219 / CCUG 45778 / CIP 105476 / IBS 506): tal, Transaldolase (A9IYY3; by sequence model)
- Baumannia cicadellinicola subsp. Homalodisca coagulata: tal, Transaldolase (Q1LU10; by sequence model)
- Bdellovibrio bacteriovorus (strain ATCC 15356 / DSM 50701 / NCIMB 9529 / HD100): tal, Transaldolase (Q6MRM6; by sequence model)
- Blochmanniella floridana: tal, Transaldolase (Q7VRT4; by sequence model)
- Bordetella avium (strain 197N): tal, Transaldolase (Q2KVT3; by sequence model)
- Bordetella bronchiseptica (strain ATCC BAA-588 / NCTC 13252 / RB50) (Alcaligenes bronchisepticus): tal, Transaldolase (Q7WME6; by sequence model)
- Bordetella parapertussis (strain 12822 / ATCC BAA-587 / NCTC 13253): tal, Transaldolase (Q7WAY2; by sequence model)
- Bordetella pertussis (strain Tohama I / ATCC BAA-589 / NCTC 13251): tal, Transaldolase (Q7VY99; by sequence model)
- Bordetella petrii (strain ATCC BAA-461 / DSM 12804 / CCUG 43448 / CIP 107267 / Se-1111R): tal, Transaldolase (A9HYZ1; by sequence model)
- Bos taurus (Bovine): TALDO1, Transaldolase (Q2TBL6)
- Brachyspira hyodysenteriae (strain ATCC 49526 / WA1): tal, Transaldolase (C0QVC8; by sequence model)
- Brevibacillus brevis (strain 47 / JCM 6285 / NBRC 100599): tal, Transaldolase (C0Z838; by sequence model)
- Brucella abortus (strain 2308): tal, Transaldolase (Q2YLI1; by sequence model)
- Brucella abortus (strain S19): tal, Transaldolase (B2S7M9; by sequence model)
- Brucella abortus biovar 1 (strain 9-941): tal, Transaldolase (Q57B82; by sequence model)
- Brucella anthropi (strain ATCC 49188 / DSM 6882 / CCUG 24695 / JCM 21032 / LMG 3331 / NBRC 15819 / NCTC 12168 / Alc 37) (Ochrobactrum anthropi): tal, Transaldolase (A6WXW5; by sequence model)
- Brucella canis (strain ATCC 23365 / NCTC 10854 / RM-666): tal, Transaldolase (A9M843; by sequence model)
- Brucella melitensis biotype 1 (strain ATCC 23456 / CCUG 17765 / NCTC 10094 / 16M): tal, Transaldolase (Q8YJ42; by sequence model)
- Brucella melitensis biotype 2 (strain ATCC 23457): tal, Transaldolase (C0RF56; by sequence model)
- Brucella ovis (strain ATCC 25840 / 63/290 / NCTC 10512): tal, Transaldolase (A5VSE7; by sequence model)
- Brucella suis (strain ATCC 23445 / NCTC 10510): tal, Transaldolase (A9WWS9; by sequence model)
- Brucella suis biovar 1 (strain 1330): tal, Transaldolase (Q8FYQ9; by sequence model)
- Buchnera aphidicola subsp. Acyrthosiphon pisum (strain 5A): tal, Transaldolase (B8D8P5; by sequence model)
- Buchnera aphidicola subsp. Acyrthosiphon pisum (strain APS) (Acyrthosiphon pisum symbiotic bacterium): tal, Transaldolase (P57194; by sequence model)
- Buchnera aphidicola subsp. Acyrthosiphon pisum (strain Tuc7): tal, Transaldolase (B8D6Z9; by sequence model)
- Buchnera aphidicola subsp. Baizongia pistaciae (strain Bp): tal, Transaldolase (Q89AY3; by sequence model)
- Buchnera aphidicola subsp. Cinara cedri (strain Cc): tal, Transaldolase (Q058B4; by sequence model)
- Buchnera aphidicola subsp. Schizaphis graminum (strain Sg): tal, Transaldolase (Q8KA27; by sequence model)
- Burkholderia ambifaria (strain ATCC BAA-244 / DSM 16087 / CCUG 44356 / LMG 19182 / AMMD) (Burkholderia cepacia (strain AMMD)): tal, Transaldolase (Q0BD43; by sequence model)
- Burkholderia ambifaria (strain MC40-6): tal, Transaldolase (B1YU93; by sequence model)
- Burkholderia cenocepacia (strain ATCC BAA-245 / DSM 16553 / LMG 16656 / NCTC 13227 / J2315 / CF5610) (Burkholderia cepacia (strain J2315)): tal, Transaldolase (B4E6F9; by sequence model)
- Burkholderia cenocepacia (strain HI2424): tal, Transaldolase (A0K9A9; by sequence model)
- Burkholderia lata (strain ATCC 17760 / DSM 23089 / LMG 22485 / NCIMB 9086 / R18194 / 383): tal, Transaldolase (Q39E45; by sequence model)
- Burkholderia mallei (strain ATCC 23344): tal, Transaldolase (Q62ID7; by sequence model)
- Burkholderia mallei (strain NCTC 10247): tal, Transaldolase (A3MHY5; by sequence model)
- Burkholderia mallei (strain SAVP1): tal, Transaldolase (A1V2A0; by sequence model)
- Burkholderia multivorans (strain ATCC 17616 / 249): tal, Transaldolase (A9AIJ8; by sequence model)
- Burkholderia orbicola (strain AU 1054): tal, Transaldolase (Q1BUS8; by sequence model)
- Burkholderia orbicola (strain MC0-3): tal, Transaldolase (B1JW82; by sequence model)
- Burkholderia pseudomallei (strain 1106a): tal, Transaldolase (A3NSY2; by sequence model)
- Burkholderia pseudomallei (strain 1710b): tal, Transaldolase (Q3JUL7; by sequence model)
- Burkholderia pseudomallei (strain 668): tal, Transaldolase (A3N794; by sequence model)
- Burkholderia pseudomallei (strain K96243): tal, Transaldolase (Q63W00; by sequence model)
- Burkholderia thailandensis (strain ATCC 700388 / DSM 13276 / CCUG 48851 / CIP 106301 / E264): tal, Transaldolase (Q2SZY3; by sequence model)
- Burkholderia vietnamiensis (strain G4 / LMG 22486) (Burkholderia cepacia (strain R1808)): tal, Transaldolase (A4JGM1; by sequence model)
- Caldanaerobacter subterraneus subsp. tengcongensis (strain DSM 15242 / JCM 11007 / NBRC 100824 / MB4) (Thermoanaerobacter tengcongensis): tal, Transaldolase (Q8R8S6; by sequence model)
- Caldicellulosiruptor bescii (strain ATCC BAA-1888 / DSM 6725 / KCTC 15123 / Z-1320) (Anaerocellum thermophilum): tal, Transaldolase (B9MJS9; by sequence model)
- Caldicellulosiruptor saccharolyticus (strain ATCC 43494 / DSM 8903 / Tp8T 6331): tal, Transaldolase (A4XL36; by sequence model)
- Campylobacter jejuni (strain RM1221): tal, Transaldolase (Q5HWI6; by sequence model)
- Campylobacter jejuni subsp. doylei (strain ATCC BAA-1458 / RM4099 / 269.97): tal, Transaldolase (A7H591; by sequence model)
- Campylobacter jejuni subsp. jejuni serotype O:2 (strain ATCC 700819 / NCTC 11168): tal, Transaldolase (Q9PIL5; by sequence model)
- Campylobacter jejuni subsp. jejuni serotype O:23/36 (strain 81-176): tal, Transaldolase (A1VY04; by sequence model)
- Campylobacter jejuni subsp. jejuni serotype O:6 (strain 81116 / NCTC 11828): tal, Transaldolase (A8FK69; by sequence model)
- Capsicum annuum var. annuum (Red pepper): Transaldolase (P86071; by similarity)
- Carboxydothermus hydrogenoformans (strain ATCC BAA-161 / DSM 6008 / Z-2901): tal, Transaldolase (Q3AFT3; by sequence model)
- Carcinus maenas (Common shore crab) (Green crab): Transaldolase (P80427; by sequence model)
- Caulobacter sp. (strain K31): tal, Transaldolase (B0T583; by sequence model)
- Caulobacter vibrioides (strain ATCC 19089 / CIP 103742 / CB 15) (Caulobacter crescentus): tal, Transaldolase (Q9A2F1; by sequence model)
- Caulobacter vibrioides (strain NA1000 / CB15N) (Caulobacter crescentus): tal, Transaldolase (B8H6D3; by sequence model)
- Cellvibrio japonicus (strain Ueda107) (Pseudomonas fluorescens subsp. cellulosa): tal, Transaldolase (B3PDM9; by sequence model)
- Cereibacter sphaeroides (strain ATCC 17023 / DSM 158 / JCM 6121 / CCUG 31486 / LMG 2827 / NBRC 12203 / NCIMB 8253 / ATH 2.4.1.) (Rhodobacter sphaeroides): tal, Transaldolase (Q3J0F0; by sequence model)
- Cereibacter sphaeroides (strain ATCC 17025 / ATH 2.4.3) (Rhodobacter sphaeroides): tal, Transaldolase (A4WRW1; by sequence model)
- Cereibacter sphaeroides (strain ATCC 17029 / ATH 2.4.9) (Rhodobacter sphaeroides): tal, Transaldolase (A3PLV0; by sequence model)
- Cereibacter sphaeroides (strain KD131 / KCTC 12085) (Rhodobacter sphaeroides): tal, Transaldolase (B9KKW2; by sequence model)
- Chelativorans sp. (strain BNC1): tal, Transaldolase (Q11DE1; by sequence model)
- Chlamydia abortus (strain DSM 27085 / S26/3) (Chlamydophila abortus): tal, Transaldolase (Q5L5I5; by sequence model)
- Chlamydia caviae (strain ATCC VR-813 / DSM 19441 / 03DC25 / GPIC) (Chlamydophila caviae): tal, Transaldolase (Q822J3; by sequence model)
- Chlamydia felis (strain Fe/C-56) (Chlamydophila felis): tal, Transaldolase (Q255E4; by sequence model)
- Chlamydia muridarum (strain MoPn / Nigg): tal, Transaldolase (Q9PK80; by sequence model)
- Chlamydia pneumoniae (Chlamydophila pneumoniae): tal, Transaldolase (Q9Z998; by sequence model)
- Chlamydia trachomatis serovar A (strain ATCC VR-571B / DSM 19440 / HAR-13): tal, Transaldolase (Q3KM49; by sequence model)
- Chlamydia trachomatis serovar D (strain ATCC VR-885 / DSM 19411 / UW-3/Cx): tal, Transaldolase (O84315; by sequence model)
- Chlorobaculum parvum (strain DSM 263 / NCIMB 8327) (Chlorobium vibrioforme subsp. thiosulfatophilum): tal, Transaldolase (B3QLU3; by sequence model)
- Chlorobaculum tepidum (strain ATCC 49652 / DSM 12025 / NBRC 103806 / TLS) (Chlorobium tepidum): tal, Transaldolase (Q8KGF8; by sequence model)
- Chlorobium chlorochromatii (strain CaD3): tal, Transaldolase (Q3ANX8; by sequence model)
- Chlorobium limicola (strain DSM 245 / NBRC 103803 / 6330): tal, Transaldolase (B3EII6; by sequence model)
- Chlorobium luteolum (strain DSM 273 / BCRC 81028 / 2530) (Pelodictyon luteolum): tal, Transaldolase (Q3B151; by sequence model)
- Chlorobium phaeobacteroides (strain BS1): tal, Transaldolase (B3EQ72; by sequence model)
- Chlorobium phaeobacteroides (strain DSM 266 / SMG 266 / 2430): tal, Transaldolase (A1BJV5; by sequence model)
- Chlorobium phaeovibrioides (strain DSM 265 / 1930) (Prosthecochloris vibrioformis (strain DSM 265)): tal, Transaldolase (A4SGX9; by sequence model)
- Chloroherpeton thalassium (strain ATCC 35110 / GB-78): tal, Transaldolase (B3QRS6; by sequence model)
- Chromohalobacter israelensis (strain ATCC BAA-138 / DSM 3043 / CIP 106854 / NCIMB 13768 / 1H11) (Chromohalobacter salexigens): tal, Transaldolase (Q1QZV1; by sequence model)
- Citrifermentans bemidjiense (strain ATCC BAA-1014 / DSM 16622 / JCM 12645 / Bem) (Geobacter bemidjiensis): tal, Transaldolase (B5ED52; by sequence model)
- Clostridioides difficile (strain 630) (Peptoclostridium difficile): tal, Transaldolase (Q185K3; by sequence model)
- Clostridium acetobutylicum (strain ATCC 824 / DSM 792 / JCM 1419 / IAM 19013 / LMG 5710 / NBRC 13948 / NRRL B-527 / VKM B-1787 / 2291 / W): tal, Transaldolase (Q97JD9; by sequence model)
- Clostridium botulinum (strain 657 / Type Ba4): tal, Transaldolase (C3KTY4; by sequence model)
- Clostridium botulinum (strain ATCC 19397 / Type A): tal, Transaldolase (A7FTH1; by sequence model)
- Clostridium botulinum (strain Alaska E43 / Type E3): tal, Transaldolase (B2V0J9; by sequence model)
- Clostridium botulinum (strain Eklund 17B / Type B): tal, Transaldolase (B2TKE5; by sequence model)
- Clostridium botulinum (strain Hall / ATCC 3502 / NCTC 13319 / Type A): tal, Transaldolase (A5I1C9; by sequence model)
- Clostridium botulinum (strain Kyoto / Type A2): tal, Transaldolase (C1FL18; by sequence model)
- Clostridium botulinum (strain Langeland / NCTC 10281 / Type F): tal, Transaldolase (A7GCY3; by sequence model)
- Clostridium botulinum (strain Loch Maree / Type A3): tal, Transaldolase (B1L010; by sequence model)
- Clostridium botulinum (strain Okra / Type B1): tal, Transaldolase (B1IJR0; by sequence model)
- Clostridium kluyveri (strain ATCC 8527 / DSM 555 / NBRC 12016 / NCIMB 10680 / K1): tal, Transaldolase (A5N6V9; by sequence model)
- Clostridium kluyveri (strain NBRC 12016): tal, Transaldolase (B9E0C8; by sequence model)
- Clostridium novyi (strain NT): tal, Transaldolase (A0Q3L2; by sequence model)
- Clostridium perfringens (strain 13 / Type A): tal, Transaldolase (Q8XMJ6; by sequence model)
- Clostridium perfringens (strain ATCC 13124 / DSM 756 / JCM 1290 / NCIMB 6125 / NCTC 8237 / Type A): tal, Transaldolase (Q0TTA4; by sequence model)
- Clostridium perfringens (strain SM101 / Type A): tal, Transaldolase (Q0SV41; by sequence model)
- Clostridium tetani (strain Massachusetts / E88): tal, Transaldolase (Q899F3; by sequence model)
- Colwellia psychrerythraea (strain 34H / ATCC BAA-681) (Vibrio psychroerythus): tal, Transaldolase (Q47WR3; by sequence model)
- Coprothermobacter proteolyticus (strain ATCC 35245 / DSM 5265 / OCM 4 / BT): tal, Transaldolase (B5Y9V1; by sequence model)
- Cricetulus griseus (Chinese hamster) (Cricetulus barabensis griseus): TALDO1, Transaldolase (Q8VI73; physiological direction left-to-right and right-to-left; by similarity)
- Cupriavidus metallidurans (strain ATCC 43123 / DSM 2839 / NBRC 102507 / CH34) (Ralstonia metallidurans): tal, Transaldolase (Q1LLK8; by sequence model)
- Cupriavidus necator (strain ATCC 17699 / DSM 428 / KCTC 22496 / NCIMB 10442 / H16 / Stanier 337) (Ralstonia eutropha): tal, Transaldolase (Q0K979; by sequence model)
- Cupriavidus pinatubonensis (strain JMP 134 / LMG 1197) (Cupriavidus necator (strain JMP 134)): tal, Transaldolase (Q46ZK0; by sequence model)
- Cupriavidus taiwanensis (strain DSM 17343 / BCRC 17206 / CCUG 44338 / CIP 107171 / LMG 19424 / R1) (Ralstonia taiwanensis (strain LMG 19424)): tal, Transaldolase (B3R1I4; by sequence model)
- Cytophaga hutchinsonii (strain ATCC 33406 / DSM 1761 / CIP 103989 / NBRC 15051 / NCIMB 9469 / D465): tal, Transaldolase (Q11S31; by sequence model)
- Dehalococcoides mccartyi (strain ATCC BAA-2266 / KCTC 15142 / 195) (Dehalococcoides ethenogenes (strain 195)): tal, Transaldolase (Q3Z6N2; by sequence model)
- Deinococcus radiodurans (strain ATCC 13939 / DSM 20539 / JCM 16871 / CCUG 27074 / LMG 4051 / NBRC 15346 / NCIMB 9279 / VKM B-1422 / R1): tal, Transaldolase (Q9RUP6; by sequence model)
- Delftia acidovorans (strain DSM 14801 / SPH-1): tal, Transaldolase (A9BXM7; by sequence model)
- Desulfatibacillum aliphaticivorans: tal, Transaldolase (B8FH38; by sequence model)
- Desulfitobacterium hafniense (strain DSM 10664 / DCB-2): tal, Transaldolase (B8FZ81; by sequence model)
- Desulfitobacterium hafniense (strain Y51): tal, Transaldolase (Q24ML5; by sequence model)
- Desulforamulus reducens (strain ATCC BAA-1160 / DSM 100696 / MI-1) (Desulfotomaculum reducens): tal, Transaldolase (A4J9C4; by sequence model)
- Desulforapulum autotrophicum (strain ATCC 43914 / DSM 3382 / VKM B-1955 / HRM2) (Desulfobacterium autotrophicum): tal, Transaldolase (C0QIA5; by sequence model)
- Desulforudis audaxviator (strain MP104C): tal, Transaldolase (B1I6H9; by sequence model)
- Desulfosudis oleivorans (strain DSM 6200 / JCM 39069 / Hxd3) (Desulfococcus oleovorans): tal, Transaldolase (A8ZW56; by sequence model)
- Desulfotalea psychrophila (strain LSv54 / DSM 12343): tal, Transaldolase (Q6AR67; by sequence model)
- Dictyoglomus turgidum (strain DSM 6724 / Z-1310): tal, Transaldolase (B8E200; by sequence model)
- Dictyostelium discoideum (Social amoeba): tal, Probable transaldolase (Q54UP4; by sequence model)
- Dinoroseobacter shibae (strain DSM 16493 / NCIMB 14021 / DFL 12): tal, Transaldolase (A8LNY7; by sequence model)
- Drosophila melanogaster (Fruit fly): Taldo, Probable transaldolase (Q9W1G0)
- Ectopseudomonas mendocina (strain ymp) (Pseudomonas mendocina): tal, Transaldolase (A4XTM7; by sequence model)
- Edwardsiella ictaluri (strain 93-146): tal, Transaldolase (C5B7L0; by sequence model)
- Erythrobacter litoralis (strain HTCC2594): tal, Transaldolase (Q2N908; by sequence model)
- Escherichia coli O104:H4 (strain 2009EL-2071): talB, Transaldolase (K0BE10; by sequence model)
- Escherichia coli O157:H7: talA, Transaldolase A (P0A869; by sequence model); talB, Transaldolase B (P0A871; by sequence model)
- Escherichia coli O6:H1 (strain CFT073 / ATCC 700928 / UPEC): talA, Transaldolase A (P0A868; by sequence model); talB, Transaldolase B (Q8FLD1; by sequence model)
- Exiguobacterium artemiae (strain DSM 17290 / CCUG 55495 / CIP 109462 / JCM 13490 / 255-15) (Exiguobacterium sibiricum): tal, Transaldolase (B1YEL0; by sequence model)
- Exiguobacterium sp. (strain ATCC BAA-1283 / AT1b): tal, Transaldolase (C4KYW2; by sequence model)
- Fervidobacterium nodosum (strain ATCC 35602 / DSM 5306 / Rt17-B1): tal, Transaldolase (A7HME3; by sequence model)
- Flavobacterium psychrophilum (strain ATCC 49511 / DSM 21280 / CIP 103535 / JIP02/86): tal, Transaldolase (A6GYG9; by sequence model)
- Frankia alni (strain DSM 45986 / CECT 9034 / ACN14a): tal, Transaldolase (Q0RH18; by sequence model)
- Frankia casuarinae (strain DSM 45818 / CECT 9043 / HFP020203 / CcI3): tal, Transaldolase (Q2JCG8; by sequence model)
- Geobacillus kaustophilus (strain HTA426): tal, Transaldolase (Q5KUG6; by sequence model)
- Geobacillus sp. (strain WCH70): tal, Transaldolase (C5D9P4; by sequence model)
- Geobacillus thermodenitrificans (strain NG80-2): tal, Transaldolase (A4ITL5; by sequence model)
- Geobacter metallireducens (strain ATCC 53774 / DSM 7210 / GS-15): tal, Transaldolase (Q39YD4; by sequence model)
- Geobacter sp. (strain M21): tal, Transaldolase (C6E082; by sequence model)
- Geobacter sulfurreducens (strain ATCC 51573 / DSM 12127 / PCA): tal, Transaldolase (Q748M4; by sequence model)
- Geotalea daltonii (strain DSM 22248 / JCM 15807 / FRC-32) (Geobacter daltonii): tal, Transaldolase (B9M1X7; by sequence model)
- Geotalea uraniireducens (strain Rf4) (Geobacter uraniireducens): tal, Transaldolase (A5GBY8; by sequence model)
- Gibberella intermedia (Bulb rot disease fungus) (Fusarium proliferatum): FPRO05_10296, Transaldolase (A0A075DVI9; by sequence model)
- Gillisella ampelina (strain ATCC BAA-846 / DSM 112012 / S4) (Agrobacterium vitis): tal, Transaldolase (B9JST0; by sequence model)
- Glaesserella parasuis serovar 5 (strain SH0165) (Haemophilus parasuis): tal, Transaldolase (B8F5Q3; by sequence model)
- Gloeobacter violaceus (strain ATCC 29082 / PCC 7421): tal, Transaldolase (Q7NK81; by sequence model)
- Haemophilus ducreyi (strain 35000HP / ATCC 700724): tal, Transaldolase (Q7VP02; by sequence model)
- Haemophilus influenzae (strain 86-028NP): tal, Transaldolase (Q4QLG9; by sequence model)
- Haemophilus influenzae (strain ATCC 51907 / DSM 11121 / KW20 / Rd): tal, Transaldolase (P45055; by sequence model)
- Haemophilus influenzae (strain PittEE): tal, Transaldolase (A5UCY0; by sequence model)
- Haemophilus influenzae (strain PittGG): tal, Transaldolase (A5UIP9; by sequence model)
- Halalkalibacterium halodurans (strain ATCC BAA-125 / DSM 18197 / FERM 7344 / JCM 9153 / C-125) (Bacillus halodurans): tal, Transaldolase (Q9K6E4; by sequence model)
- Hamiltonella defensa subsp. Acyrthosiphon pisum (strain 5AT): tal, Transaldolase (C4K4G2; by sequence model)
- Helicobacter pylori (strain ATCC 700392 / 26695) (Campylobacter pylori): tal, Transaldolase (P56108; by sequence model)
- Helicobacter pylori (strain HPAG1): tal, Transaldolase (Q1CRD7; by sequence model)
- Helicobacter pylori (strain J99 / ATCC 700824) (Campylobacter pylori J99): tal, Transaldolase (Q9ZJC5; by sequence model)
- Helicobacter pylori (strain P12): tal, Transaldolase (B6JNZ3; by sequence model)
- Helicobacter pylori (strain Shi470): tal, Transaldolase (B2UVP1; by sequence model)
- Heliobacterium modesticaldum (strain ATCC 51547 / Ice1): tal, Transaldolase (B0TI77; by sequence model)
- Herpetosiphon aurantiacus (strain ATCC 23779 / DSM 785 / 114-95): tal, Transaldolase (A9AZ03; by sequence model)
- Histophilus somni (strain 129Pt) (Haemophilus somnus): tal, Transaldolase (Q0I1U0; by sequence model)
- Histophilus somni (strain 2336) (Haemophilus somnus): tal, Transaldolase (B0UV30; by sequence model)
- Hydrogenobaculum sp. (strain Y04AAS1): tal, Transaldolase (B4U8P1; by sequence model)
- Hyphomonas neptunium (strain ATCC 15444): tal, Transaldolase (Q0BX85; by sequence model)
- Jannaschia sp. (strain CCS1): tal, Transaldolase (Q28TL3; by sequence model)
- Kluyveromyces lactis (strain ATCC 8585 / CBS 2359 / DSM 70799 / NBRC 1267 / NRRL Y-1140 / WM37) (Yeast) (Candida sphaerica): TAL1, Transaldolase (P34214; by similarity)
- Kocuria rhizophila (strain ATCC 9341 / DSM 348 / NBRC 103217 / DC2201): tal, Transaldolase (B2GH92; by sequence model)
- Kosmotoga olearia (strain ATCC BAA-1733 / DSM 21960 / TBF 19.5.1): tal, Transaldolase (C5CGH2; by sequence model)
- Lachnoclostridium phytofermentans (strain ATCC 700394 / DSM 18823 / ISDg) (Clostridium phytofermentans): tal, Transaldolase (A9KPQ3; by sequence model)
- Lactiplantibacillus plantarum (strain ATCC BAA-793 / NCIMB 8826 / WCFS1) (Lactobacillus plantarum): tal, Transaldolase (Q88S98; by sequence model)
- Leifsonia xyli subsp. xyli (strain CTCB07): tal, Transaldolase (Q6AF36; by sequence model)
- Leptospira biflexa serovar Patoc (strain Patoc 1 / ATCC 23582 / Paris): tal, Transaldolase (B0SQ07; by sequence model)
- Leptospira biflexa serovar Patoc (strain Patoc 1 / Ames): tal, Transaldolase (B0SGW0; by sequence model)
- Leptospira borgpetersenii serovar Hardjo-bovis (strain JB197): tal, Transaldolase (Q04T59; by sequence model)
- Leptospira borgpetersenii serovar Hardjo-bovis (strain L550): tal, Transaldolase (Q051I1; by sequence model)
